A KEGG ortholog group

[Functional classification]
- KEGG Orthology (KO) > Not Included in Pathway or Brite > Unclassified: genetic information processing > Viral proteins

Name of this ortholog: African swine fever virus helicase
KEGG ortholog K26856
